Relations of Homo sapiens PDGFA in NCI Pathway Interaction Database, through Pathway Commons
These relations were computed from reaction records, so a cited paper may support only one of the underlying steps.

PDGFA catalyses a step that precedes the step catalysed by SPHK1 [PMID 8413613, 10463951].